# cilia- and flagella-associated protein 61
KEGG ortholog K25460
Symbol: CFAP61

Diseases:
* Spermatogenic failure (H01282)

Functional classification:
* KEGG Orthology (KO) > Brite Hierarchies > Protein families: signaling and cellular processes > Cilium and associated proteins
* Cilium and associated proteins > Motile cilia and associated proteins > Calmodulin-spoke complex

Genes in model organisms:
* Homo sapiens (human): CFAP61
* Mus musculus (house mouse): Cfap61
* Drosophila melanogaster (fruit fly): 2R:22712701..>22717247 CG30268
* Rattus norvegicus (rat): Cfap61
* Danio rerio (zebrafish): cfap61

References:
* Urbanska P et al. The CSC proteins FAP61 and FAP251 build the basal substructures of radial spoke 3 in cilia. Mol Biol Cell 26:1463-75 (2015) doi:10.1091/mbc.E14-11-1545
